Organism: Homo sapiens
Category: Metabolite Pathway / Drug Action

Description
Chlorthalidone is an oral diuretic drug which acts in the kidney, specifically in the distal convoluted tubule of the nephron. Chlorthalidone is indicated in the management of hypertension either as the sole therapeutic agent or to enhance the effect of other antihypertensive drugs in the more severe forms of hypertension. Chlorthalidone is indicated as adjunctive therapy in edema associated with congestive heart failure, hepatic cirrhosis, and corticosteroid and estrogen therapy. Chlorthalidone has also been found useful in edema due to various forms of renal dysfunction, such as nephrotic syndrome, acute glomerulonephritis, and chronic renal failure. In the distal convoluted tubule (DCT), the regulation of ions such as sodium, potassium, calcium, chloride, and magnesium occurs. In epithelial cells of the DCT, the basolateral membrane consists of the Na+/K+ ATPase, which pumps Na+ into the interstitium-blood area and K+ into the epithelial cell; the Na+/Ca2+ exchanger, which pumps Na+ into the cell and Ca2+ into the interstitium-blood; and the chloride transporter which transports chloride into the interstitium-blood. The apical membrane contains a calcium channel that transports calcium from the lumen into the epithelial cell, a potassium channel that transports K+ out of the epithelial cell, and a Na+/Cl- cotransporter which transports Na+ and Cl- into the epithelial cell. Chlorthalidone targets this Na+/Cl- cotransporter. Chlorthalidone is transported from the blood into the epithelial cells, then is transported into the urine through the multidrug-resistant associated protein-4. In the lumen, it has access to the Na+/Cl- transporter and inhibits it preventing Na+ reabsorption. The inhibition of Na+ reabsorption results in a low cytosolic concentration of Na+ and increases the solute concentration of the lumen. This decreases the lumen-epithelial cell concentration gradient and as a result, less water would be reabsorbed from the urine. This effect is valued in conditions such as hypertension because it allows more water to be excreted in the urine rather than be absorbed in the blood which increases blood volume. Side effects such as nausea, vomiting, stomach cramping, diarrhea, constipation, loss of appetite, dizziness, headache, and increased thirst can occur from taking chlorthalidone. This drug is administered as an oral tablet.

Proteins
Aquaporin-2 (AQP2, P41181); Transient receptor potential cation channel subfamily V member 5 (TRPV5, Q9NQA5); ATP-binding cassette sub-family C member 8 (ABCC8, Q09428); ATP-sensitive inward rectifier potassium channel 8 (KCNJ8, Q15842); ATP-sensitive inward rectifier potassium channel 11 (KCNJ11, Q14654); ATP-binding cassette sub-family C member 9 (ABCC9, O60706); Sodium/calcium exchanger 3 (SLC8A3, P57103); Chloride channel protein ClC-Ka (CLCNKA, P51800); Sodium/potassium-transporting ATPase subunit alpha-1 (ATP1A1, P05023); Sodium/potassium-transporting ATPase subunit alpha-2 (ATP1A2, P50993); Sodium/potassium-transporting ATPase subunit alpha-3 (ATP1A3, P13637); Sodium/potassium-transporting ATPase subunit alpha-4 (ATP1A4, Q13733); Sodium/potassium-transporting ATPase subunit beta-1 (ATP1B1, P05026); Sodium/potassium-transporting ATPase subunit beta-2 (ATP1B2, P14415); Sodium/potassium-transporting ATPase subunit beta-3 (ATP1B3, P54709); Sodium/potassium-transporting ATPase subunit gamma (FXYD2, P54710); Multidrug resistance-associated protein 4 (ABCC4, O15439); Solute carrier family 22 member 6 (SLC22A6, Q4U2R8); ATPase, (Na+)/K+ transporting, beta 4 polypeptide; Transporter

Genes in the diagram
SLC12A3

Compounds and other labels in the diagram
Calcium; Chloride ion; Chlorthalidone; Potassium; Sodium; Water

References
PMID 9048343, PMID 15509592, PMID 16120822, PMID 18768590, PMID 10945469, PMID 11549322, PMID 21671119, PMID 16554811, PMID 7716548, PMID 8595887

Pathway: Chlorthalidone Diuretic Action Pathway (SMP0123149, PW124496)